RHEA:31019: diapolycopene oxygenase

Enzyme classification: EC 1.14.99.44, diapolycopene oxygenase
Equation: all-trans-4,4'-diapolycopene + 4 AH2 + 4 O2 = all-trans-4,4'-diapolycopene-4,4'-dial + 4 A + 6 H2O
Participants:
- all-trans-4,4'-diapolycopene [4,4'-diapolycopene]: CHEBI:62449; formula C30H40, charge 0; SMILES CC(C)=C/C=C/C(C)=C/C=C/C(C)=C/C=C/C=C(C)/C=C/C=C(C)/C=C/C=C(C)C
- 4 x AH2 [hydrogen donor]: CHEBI:17499; formula H2R, charge 0; SMILES [H]*[H]
- 4 x O2 [dioxygen]: CHEBI:15379; formula O2, charge 0; SMILES O=O
- all-trans-4,4'-diapolycopene-4,4'-dial [4,4'-diapolycopenedial]: CHEBI:62450; formula C30H36O2, charge 0; SMILES C/C(C=O)=C\C=C\C(C)=C\C=C\C(C)=C\C=C\C=C(C)\C=C\C=C(C)\C=C\C=C(/C)C=O
- 4 x A [hydrogen acceptor]: CHEBI:13193; formula R, charge 0; SMILES *
- 6 x H2O [water]: CHEBI:15377; formula H2O, charge 0; SMILES O
Reaction SMILES (left to right): CC(C)=C/C=C/C(C)=C/C=C/C(C)=C/C=C/C=C(C)/C=C/C=C(C)/C=C/C=C(C)C.[H]*[H].[H]*[H].[H]*[H].[H]*[H].O=O.O=O.O=O.O=O>>C/C(C=O)=C\C=C\C(C)=C\C=C\C(C)=C\C=C\C=C(C)\C=C\C=C(C)\C=C\C=C(/C)C=O.*.*.*.*.[H]O[H].[H]O[H].[H]O[H].[H]O[H].[H]O[H].[H]O[H]
Status: approved, chemically balanced.
Cross-references: MetaCyc RXN-12223; KEGG R09671

Enzymes curated in Swiss-Prot (1 proteins, 1 organisms):
- Methylomonas sp: crtNb, 4,4'-diapolycopene oxygenase (Q4VKU9; experimental; PMID:15933032)

Literature: PMID:15850982, PMID:15933032
